H4C1 (H4 clustered histone 1)
Homo sapiens, PhosphoSitePlus regulatory sites

Protein type: DNA-binding
UniProt: P62805

Modified sites with a known effect (17):
- R3 methylation: _____SGrGKGGKGL | function: acetylation | process: cell cycle regulation; chromatin organization, altered; transcription, induced; transcription, inhibited | note: regulates epigenetic regulation of chromation in a cell-cycle dependent manner | PMID 11387442; 15345777; 19741270
- R3 dimethylation: _____SGrGKGGKGL | function: protein stabilization; molecular association, regulation; acetylation | process: cell growth, induced; chromatin organization, altered; cell differentiation, induced; apoptosis, inhibited; transcription, induced | protein binding: PCAF (induced); PSME4 (disrupted) | PMID 16103216; 20068219; 32447347; 33989303
- K5 acetylation: ___SGRGkGGKGLGK | function: protein stabilization; acetylation; molecular association, regulation; methylation | process: cell cycle regulation; cell growth, inhibited; transcription, induced; transcription, altered; DNA repair, induced; chromatin organization, altered; cell differentiation, induced; cell growth, induced | protein binding: TBN (induced); BRDT (induced); CGI-09 (induced); PUS1 (induced); SETD8 (disrupted); THOC4 (induced); TAF4 (induced); BRD4 (induced); BRD2 (induced) | other binding: DNA (disrupted) | note: decline of histone marks was more notable in H4K5ac and H4K12ac; LINC00839 promotes oxidative phosphorylation (OXPHOS), mitochondrial biogenesis and CRC progression | PMID 18179771; 18418072; 18628788; 18985155; 19805290; 19828451; 20043883; 20709061; 20720004; 21047799; 21726812; 23653357; 23970329; 28166202; 29880017; 31881804; 35876654; 36961817
- K8 acetylation: SGRGKGGkGLGKGGA | function: protein degradation; protein stabilization; molecular association, regulation; methylation | process: cell cycle regulation; carcinogenesis, induced; cell growth, inhibited; apoptosis, induced; transcription, induced; transcription, altered; DNA repair, induced; cell growth, induced; chromatin organization, altered; cell differentiation, induced | protein binding: TBN (induced); BRDT (induced); CGI-09 (induced); BRD7 (induced); PUS1 (induced); BRD2 (disrupted); SETD8 (disrupted); THOC4 (induced); TAF4 (induced) | other binding: DNA (disrupted) | note: LINC00839 promotes oxidative phosphorylation (OXPHOS), mitochondrial biogenesis and CRC progression; PRMT5 knockdow changes in the chromatin structure of all three target miRNA promoters to promote their transcription;  HDACi panobinostat induced apoptosis in K562 and K562-IR cells | PMID 11387442; 15456746; 17498659; 17530637; 17560255; 18179771; 18418072; 18628788; 18985155; 19805290; 19883641; 20043883; 20048151; 20720004; 21047799; 21726812; 22978410; 23297421; 23653357; 23970329; 27508876; 28166202; 29880017; 31071955; 31822509; 31881804; 33087562; 35876654
- K12 acetylation: KGGKGLGkGGAKRHR | function: molecular association, regulation; methylation | process: cell cycle regulation; carcinogenesis, induced; cell growth, inhibited; apoptosis, induced; transcription, induced; transcription, altered; DNA repair, induced; chromatin organization, altered; cell differentiation, induced | protein binding: TBN (induced); polybromo 1 (induced); BRDT (induced); CGI-09 (induced); BRD7 (induced); PUS1 (induced); THOC4 (induced); SETD8 (disrupted); TAF4 (induced); BRD2 (induced) | other binding: DNA (induced); DNA (disrupted) | note: decline of histone marks was more notable in H4K5ac and H4K12ac; Induces MVC viral replication | PMID 11387442; 15456746; 17498659; 17530637; 17560255; 18179771; 18418072; 18628788; 18985155; 20043883; 20048151; 20368734; 20709061; 20720004; 21047799; 21726812; 23287868; 23653357; 23970329; 25788266; 25806092; 28166202; 29880017; 36961817; 38349085
- K16 acetylation: GLGKGGAkRHRKVLR | function: protein stabilization; acetylation; molecular association, regulation; intracellular localization; methylation | process: cell cycle regulation; carcinogenesis, induced; carcinogenesis, inhibited; cell growth, inhibited; apoptosis, induced; transcription, induced; signaling pathway regulation; transcription, altered; DNA repair, induced; chromatin organization, altered; cell growth, induced; cell differentiation, induced; DNA repair, altered; autophagy, altered; cytoskeletal reorganization | protein binding: TBN (induced); polybromo 1 (induced); 14-3-3 zeta (induced); 14-3-3 epsilon (induced); CGI-09 (induced); 53BP1 (disrupted); MYST1 (induced); BRD4 (induced); BRDT (induced); BRD7 (induced); H2AZ (induced); BRD4 (effect not reported); H2AFV (induced); PUS1 (induced); requiem (induced); THOC4 (induced); TAF4 (induced) | other binding: DNA (induced); DNA (disrupted) | note: expression of genes in clusters 8 and 9 by cooperating with H4K16ac, H3K4me2, and H3K4me3 at the transcription start sites (TSSs);  IRF1 K78 acetylation recruits KAT8 and H4K16 acetylation; binding to the PD-L1 promoter;  condensates in shaping the tumor microenvironment;  induces PD-L1 transcription;  HDACi panobinostat induced apoptosis in K562 and K562-IR cells | PMID 12208845; 15456746; 16227571; 16469925; 16648462; 17498659; 17530637; 18179771; 18628788; 18701507; 19766566; 19828451; 19854137; 19917601; 20003410; 20043883; 20118981; 20368734; 20439491; 20479123; 20547755; 20657587; 20720004; 21047799; 21726812; 23287868; 23318425; 23329852; 23394073; 23970329; 28533407; 29880017; 30016968; 31071955; 31794431; 31881804; 35409160; 36894639
- R17 monomethylation: LGKGGAKrHRKVLRD | domain CENP-T_C | function: methylation | note: increases R3 monomethylation by PRMT1 and PRMT5 | PMID 28874563
- K20 trimethylation: GGAKRHRkVLRDNIQ | domain CENP-T_C | function: molecular association, regulation; acetylation | process: cell cycle regulation; carcinogenesis, induced; chromatin organization, altered; transcription, altered; transcription, inhibited | protein binding: JMJD2A (induced) | PMID 17237781; 17967882; 18470998; 18794842; 19706462; 19935671; 20053926
- K20 monomethylation: GGAKRHRkVLRDNIQ | domain CENP-T_C | function: molecular association, regulation; acetylation; intracellular localization | process: cell cycle regulation; DNA repair, induced; transcription, induced | protein binding: LUZP5 (induced); 53BP1 (disrupted); MBTD1 (induced); NCAPD3 (induced); L3MBTL2 (induced); JMJD2A (induced) | other binding: DNA (induced) | note: increased lipid accumulation, activity of KMT5A and  K20 methylation, in human and in rat placenta; RNF8 recruits KMT5A to sites of DNA damage and cell survival with increase in H4K20 mono-methylation. ; MBTD1 can displace 53BP1 from the H4K20me2 histone mark | PMID 17967882; 18470998; 19706462; 20622854; 20657587; 27153538; 29539429; 33398850; 33710666
- K20 methylation: GGAKRHRkVLRDNIQ | domain CENP-T_C | function: acetylation | note: inhibits K16 acetylation | PMID 12208845
- K20 dimethylation: GGAKRHRkVLRDNIQ | domain CENP-T_C | function: acetylation; molecular association, regulation; intracellular localization | process: cell cycle regulation; DNA repair, induced; transcription, inhibited | protein binding: FANCD2 (induced); 53BP1 (disrupted); MBTD1 (induced); L3MBTL2 (induced); JMJD2A (induced); CRB2 (induced); 53BP1 (induced) | note: HBD/MBD is required for ef?cient chromatin binding and nuclear focus formation; MBTD1 can displace 53BP1 from the H4K20me2 histone mark | PMID 17190600; 17967882; 18470998; 19706462; 23329852; 27153538; 28241136; 29176614; 29539429; 31085681; 31911551; 33188174
- S47 phosphorylation: RGGVKRIsGLIYEET | domain CENP-T_C | function: molecular association, regulation | process: chromatin organization, altered | protein binding: CAF-1A (disrupted); ASF1B (induced); DAXX (induced); H3F3A (induced); HIST3H3 (induced); ASF1A (induced); HIRA (induced) | other binding: DNA (induced) | PMID 21724829
- Y72 phosphorylation: VIRDAVTyTEHAKRK | domain CENP-T_C | function: molecular association, regulation; methylation | process: DNA repair, induced | protein binding: SUV420H1 (induced); SETD8 (induced); EGFR (disrupted) | note: disruption of interaction with EGFR and reduced tumor mass in mice treated with the Y72 peptide | PMID 25073158
- K77 acetylation: VTYTEHAkRKTVTAM | domain CENP-T_C | function: molecular association, regulation | protein binding: polybromo 1 (induced) | note: varying site specificity binding for each bromodomain 1-6 | PMID 20368734
- Y88 phosphorylation: VTAMDVVyALKRQGR | domain CENP-T_C | process: cell growth, induced; transcription, induced; translation, induced | note: ACK kinase activity drives AR Eepression in an androgen-deficient environment | PMID 28609657
- K91 ubiquitylation: MDVVYALkRQGRTLY | domain CENP-T_C | process: DNA repair, induced; carcinogenesis, inhibited | PMID 19818714; 25605023
- K91 acetylation: MDVVYALkRQGRTLY | domain CENP-T_C | process: DNA repair, induced; transcription, induced | PMID 18985155; 23653357
